A compound

Properties
Formula: C9H7N3O4S
Exact mass: 253.0157
Mol weight: 253.2346

The compound described above: N-[4-(5-Nitro-2-furyl)-2-thiazolyl]acetamide
KEGG compound C19273
Also called: Furothiazole

Cross-references
CAS: 531-82-8
PubChem: 124489945
ChEBI: 82353
